aldoaa (ZFIN:ZDB-GENE-030131-8369)
Organism: Danio rerio
Type: Gene Ontology causal activity model

Annotated activities:
- aldoaa acts causally upstream of or within brain development [mutant phenotype: PMID 22566537]
- aldoaa acts causally upstream of or within axonogenesis [mutant phenotype: PMID 22566537]
- aldoaa acts causally upstream of or within somitogenesis [mutant phenotype: PMID 22566537]
- aldoaa acts causally upstream of or within pigmentation [mutant phenotype: PMID 22566537]
- aldoaa acts causally upstream of or within thigmotaxis [mutant phenotype: PMID 22566537]